BCR signaling pathway and its targeted inhibition
The importance of B cell receptor isotypes and stereotypes in Chronic Lymphocytic Leukemia. Elisa ten Hacken, et al. Leukemia. ;33(2):287-298. PMC7182338, F4

Schematic representation of the main activation events in the BCR signaling pathway. BCR signaling activation is initiated by upstream kinases including SYK, BTK and PI3K, which can be targeted by novel small molecule kinase inhibitors, including the SYK inhibitors fostamatinib, GS-9973, and PRT-2070, the BTK kinase inhibitors ibrutinib, acalabrutinib, GS-4059, BGB-3111, ARQ-531 and REDX-08608 and the PI3K inhibitors idelalisib, duvelisib, pilaralisib, TGR-1202, GS-9820, and ACP-319.

Candidate Homo sapiens genes, from OCR of the figure and alias matching: BCR, CD19, CCL3, BTK, PLCG2, CCL4, LYN, SYK, BLNK, BCL6
